Caption: Metabolic pathway of butyrate. Butyrate can be obtained in small exogenous quantities from certain foods. However, the majority of butyrate in the human body is produced through the glycolysis of undigested host carbohydrates by the gut microbiota. Most of the butyrate produced is absorbed and utilized by the colonic epithelium, which serves as the main energy source for the intestinal epithelium. A small proportion is absorbed by the liver, and the remaining extremely low concentration of butyrate enters the circulation for metabolism
Paper: Butyrate: a bridge between intestinal flora and rheumatoid arthritis. Yang Cao, et al. Front Immunol. 2024;15(NA). PMC11521846, F1
Pathway figure: Metabolic pathway of butyrate
